Data on one enzyme class from the literature (BRENDA)
Reaction: (2E,6E)-farnesyl diphosphate = (-)-beta-santalene + diphosphate
Natural substrates and products in Santalum album: (2E,6E)-farnesyl diphosphate -> (-)-beta-santalene + diphosphate [Jones 2011]; (2E,6E)-farnesyl diphosphate -> beta-santalene + diphosphate (product: products are alpha-santalene, beta-, and epi-beta-santalene, exo-alpha-bergamotene, as well as traces of alpha- and beta-farnesene) [Jones 2011]; Santalum album Ssy also accepts (2Z,6Z)-farnesyl diphosphate as substrate, producing a mixture of endo-alpha-bergamotene, alpha-santalene, (Z)-beta-farnesene, epi-beta-santalene, and beta-santalene. With substrate geranxyl diphosphate, products are linalool, geraniol, and terpineol along with traces of alpha-pinene and camphene. The product profile resulting from incubations of SaSSy with (E,E)-FPP resembles the authentic essential oil of Santalum album more closely than that of the (Z,Z)-FPP incubations [Jones 2011]
Substrates and products in Santalum album: (2E,6E)-farnesyl diphosphate -> (-)-beta-santalene + diphosphate (when incubated in the presence of 10 mM Mg2+ the enzyme converts (2E,6E)-farnesyl diphosphate into alpha-santalene, beta-santalene and epi-beta-santalene,alpha-exo-bergamotene, as well as traces of alpha-farnesene and beta-farnesene. Incubations with Mn2+ yields mainly alpha-exo-bergamotene) [Jones 2011]; (2Z,6Z)-farnesyl diphosphate -> (-)-beta-santalene + diphosphate (when incubated in the presence of 10 mM Mg2+ the enzyme converts (2Z,6Z)-farnesyl diphosphate into alpha-endo-bergamotene, alpha-santalene, (Z)-beta-farnesene, epi-beta-santalene and beta-santalene) [Jones 2011]; Santalum album Ssy also accepts (2Z,6Z)-farnesyl diphosphate as substrate, producing a mixture of endo-alpha-bergamotene, alpha-santalene, (Z)-beta-farnesene, epi-beta-santalene, and beta-santalene. With substrate geranxyl diphosphate, products are linalool, geraniol, and terpineol along with traces of alpha-pinene and camphene [Jones 2011]
Metals and ions in Santalum album: Mg2+ (required) [Jones 2011]; Mg2+ (when incubated in the presence of 10 mM Mg2+ the enzyme converts (E,E)-farnesyl diphosphate into alpha-santalene, beta-santalene and epi-beta-santalene,alpha-exo-bergamotene, as well as traces of alpha-farnesene and beta-farnesene. Incubations with Mn2+ yields mainly alpha-exo-bergamotene) [Jones 2011]; Mn2+ (when incubated in the presence of 10 mM Mg2+ the enzyme converts (E,E)-farnesyl diphosphate into alpha-santalene, beta-santalene and epi-beta-santalene,alpha-exo-bergamotene, as well as traces of alpha-farnesene and beta-farnesene. Incubations with Mn2+ yields mainly alpha-exo-bergamotene) [Jones 2011]
KM in Santalum album: 0.0014 mM for (2E,6E)-farnesyl diphosphate (30°C, pH 8.0) [Jones 2011]; 0.0014 mM for (2E,6E)-farnesyl diphosphate (pH 7.4, 25°C) [Jones 2011]
kcat in Santalum album: 0.34 s-1 for (2E,6E)-farnesyl diphosphate (pH 7.4, 25°C) [Jones 2011]; 0.34 s-1 for (2E,6E)-farnesyl diphosphate (30°C, pH 8.0) [Jones 2011]
kcat/KM in Santalum album: 242.9 mM-1 s-1 for (2E,6E)-farnesyl diphosphate (pH 7.4, 25°C) [Jones 2011]
Source tissue in Santalum album: xylem [Jones 2011]
Subunits in Santalum album: x * 65163, calculated from sequence [Jones 2011]; x * 66000, SDS-PAGE of recombinant His-tagged protein [Jones 2011]
Molecular weight in Santalum album: 65163 Da (x * 65163, calculated from sequence) [Jones 2011]; 66000 Da [Jones 2011]
pH optimum in Santalum album: 7.4 (assay at) [Jones 2011]
Temperature optimum in Santalum album: 25 °C (assay at) [Jones 2011]
Cloning in Santalum album: expression in Escherichia coli [Jones 2011]; heterologous expression of a His6-tagged protein in Escherichia coli [Jones 2011]
Natural substrates and products in Santalum austrocaledonicum: (2E,6E)-farnesyl diphosphate -> (-)-beta-santalene + diphosphate [Jones 2011]; (2E,6E)-farnesyl diphosphate -> alpha-santalene + diphosphate (product: products are alpha-santalene, beta-, and epi-beta-santalene, exo-alpha-bergamotene, as well as traces of alpha- and beta-farnesene) [Jones 2011]; Santalum austrocaledonicum Ssy also accepts (2Z,6Z)-farnesyl diphosphate as substrate, producing a mixture of endo-alpha-bergamotene, alpha-santalene, (Z)-beta-farnesene, epi-beta-santalene, and beta-santalene. With substrate geranyl diphosphate, products are linalool, geraniol, and terpineol along with traces of alpha-pinene and camphene [Jones 2011]
Substrates and products in Santalum austrocaledonicum: (2E,6E)-farnesyl diphosphate -> (-)-beta-santalene + diphosphate (when incubated in the presence of 10 mM Mg2+ the enzyme converts (2E,6E)-farnesyl diphosphate into alpha-santalene, beta-santalene and epi-beta-santalene,alpha-exo-bergamotene, as well as traces of alpha-farnesene and beta-farnesene. Incubations with Mn2+ yields mainly alpha-exo-bergamotene) [Jones 2011]; (2E,6E)-farnesyl diphosphate -> beta-santalene + diphosphate (product: products are alpha-santalene, beta-, and epi-beta-santalene, exo-alpha-bergamotene, as well as traces of alpha- and beta-farnesene) [Jones 2011]
Metals and ions in Santalum austrocaledonicum: Mg2+ (required) [Jones 2011]; Mg2+ (when incubated in the presence of 10 mM Mg2+ the enzyme converts (E,E)-farnesyl diphosphate into alpha-santalene, beta-santalene and epi-beta-santalene,alpha-exo-bergamotene, as well as traces of alpha-farnesene and beta-farnesene. Incubations with Mn2+ yields mainly alpha-exo-bergamotene) [Jones 2011]; Mn2+ (incubation in presence of Mn2+ yields mainly alpha-exo-bergamotene) [Jones 2011]; Mn2+ (when incubated in the presence of 10 mM Mg2+ the enzyme converts (E,E)-farnesyl diphosphate into alpha-santalene, beta-santalene and epi-beta-santalene,alpha-exo-bergamotene, as well as traces of alpha-farnesene and beta-farnesene. Incubations with Mn2+ yields mainly alpha-exo-bergamotene) [Jones 2011]
KM in Santalum austrocaledonicum: 0.0014 mM for (2E,6E)-farnesyl diphosphate (30°C, pH 8.0) [Jones 2011]; 0.0014 mM for (2E,6E)-farnesyl diphosphate (pH 7.4, 25°C) [Jones 2011]
kcat in Santalum austrocaledonicum: 0.91 s-1 for (2E,6E)-farnesyl diphosphate (pH 7.4, 25°C) [Jones 2011]; 0.91 s-1 for (2E,6E)-farnesyl diphosphate (30°C, pH 8.0) [Jones 2011]
kcat/KM in Santalum austrocaledonicum: 650 mM-1 s-1 for (2E,6E)-farnesyl diphosphate (pH 7.4, 25°C) [Jones 2011]
Source tissue in Santalum austrocaledonicum: xylem [Jones 2011]
Subunits in Santalum austrocaledonicum: x * 65268, calculated from sequence [Jones 2011]
Molecular weight in Santalum austrocaledonicum: 65268 Da (x * 65268, calculated from sequence) [Jones 2011]
pH optimum in Santalum austrocaledonicum: 7.4 (assay at) [Jones 2011]
Temperature optimum in Santalum austrocaledonicum: 25 °C (assay at) [Jones 2011]
Cloning in Santalum austrocaledonicum: expression in Escherichia coli [Jones 2011]; heterologous expression of a His6-tagged protein in Escherichia coli [Jones 2011]
Natural substrates and products in Santalum spicatum: (2E,6E)-farnesyl diphosphate -> (-)-beta-santalene + diphosphate [Jones 2011]; (2E,6E)-farnesyl diphosphate -> beta-santalene + diphosphate (product: products are alpha-santalene, beta-, and epi-beta-santalene, exo-alpha-bergamotene, as well as traces of alpha- and beta-farnesene) [Jones 2011]; Santalum spicatum Ssy also accepts (2Z,6Z)-farnesyl diphosphate as substrate, producing a mixture of endo-alpha-bergamotene, alpha-santalene, (Z)-beta-farnesene, epi-beta-santalene, and beta-santalene. With substrate geranyl diphosphate, products are linalool, geraniol, and terpineol along with traces of alpha-pinene and camphene [Jones 2011]
Substrates and products in Santalum spicatum: (2E,6E)-farnesyl diphosphate -> (-)-beta-santalene + diphosphate (when incubated in the presence of 10 mM Mg2+ the enzyme converts (2E,6E)-farnesyl diphosphate into alpha-santalene, beta-santalene and epi-beta-santalene,alpha-exo-bergamotene, as well as traces of alpha-farnesene and beta-farnesene. Incubations with Mn2+ yields mainly alpha-exo-bergamotene) [Jones 2011]
Metals and ions in Santalum spicatum: Mg2+ (required) [Jones 2011]; Mg2+ (when incubated in the presence of 10 mM Mg2+ the enzyme converts (E,E)-farnesyl diphosphate into alpha-santalene, beta-santalene and epi-beta-santalene,alpha-exo-bergamotene, as well as traces of alpha-farnesene and beta-farnesene. Incubations with Mn2+ yields mainly alpha-exo-bergamotene) [Jones 2011]; Mn2+ (incubation in presence of Mn2+ yields mainly alpha-exo-bergamotene) [Jones 2011]; Mn2+ (when incubated in the presence of 10 mM Mg2+ the enzyme converts (E,E)-farnesyl diphosphate into alpha-santalene, beta-santalene and epi-beta-santalene,alpha-exo-bergamotene, as well as traces of alpha-farnesene and beta-farnesene. Incubations with Mn2+ yields mainly alpha-exo-bergamotene) [Jones 2011]
KM in Santalum spicatum: 0.0014 mM for (2E,6E)-farnesyl diphosphate (30°C, pH 8.0) [Jones 2011]; 0.0014 mM for (2E,6E)-farnesyl diphosphate (pH 7.4, 25°C) [Jones 2011]
kcat in Santalum spicatum: 2.6 s-1 for (2E,6E)-farnesyl diphosphate (pH 7.4, 25°C) [Jones 2011]; 2.6 s-1 for (2E,6E)-farnesyl diphosphate (30°C, pH 8.0) [Jones 2011]
kcat/KM in Santalum spicatum: 1857 mM-1 s-1 for (2E,6E)-farnesyl diphosphate (pH 7.4, 25°C) [Jones 2011]
Source tissue in Santalum spicatum: xylem [Jones 2011]
Subunits in Santalum spicatum: x * 65407, calculated from sequence [Jones 2011]
Molecular weight in Santalum spicatum: 65407 Da (x * 65407, calculated from sequence) [Jones 2011]
pH optimum in Santalum spicatum: 7.4 (assay at) [Jones 2011]
Temperature optimum in Santalum spicatum: 25 °C (assay at) [Jones 2011]
Cloning in Santalum spicatum: expression in Escherichia coli [Jones 2011]; heterologous expression of a His6-tagged protein in Escherichia coli [Jones 2011]

Enzyme: EC 4.2.3.83: beta-santalene synthase.
Class: Lyases > Carbon-oxygen lyases > Acting on phosphates
Synonyms: SaSSy, SspiSy, SSy, SuSSy
MetaCyc pathways: santalene biosynthesis I; santalene biosynthesis II
Protein in Santalum album: E3W202 [Jones 2011]
Names used in Santalum album: SaSSy [Jones 2011]; SSy [Jones 2011]
Protein in Santalum austrocaledonicum: E3W203 [Jones 2011]
Names used in Santalum austrocaledonicum: SSy [Jones 2011]; SuSSy [Jones 2011]
Protein in Santalum spicatum: E3W204 [Jones 2011]
Names used in Santalum spicatum: SspiSy [Jones 2011]; SSy [Jones 2011]

References:
[Jones 2011] Jones, C.G.; Moniodis, J.; Zulak, K.G.; Scaffidi, A.; Plummer, J.A.; Ghisalberti, E.L.; Barbour, E.L.; Bohlmann, J. Sandalwood fragrance biosynthesis involves sesquiterpene synthases of both the terpene synthase (TPS)-a and TPS-b subfamilies, including santalene synthases (2011), J. Biol. Chem., 286, 17445-17454.